N-acetylneuraminate degradation in Staphylococcus aureus (strain Mu3 / ATCC 700698)

Class: Amino-sugar metabolism

Sub-pathway: D-fructose 6-phosphate from N-acetylneuraminate
Step 1 of 5: N-acetylneuraminate lyase, gene nanA (SAHV_0312), UniProt A7WXZ2, EC 4.1.3.3
  aceneuramate = aldehydo-N-acetyl-D-mannosamine + pyruvate [RHEA:23296]
  Location: Cytoplasm
  Function: Catalyzes the reversible aldol cleavage of N-acetylneuraminic acid (sialic acid; Neu5Ac) to form pyruvate and N-acetylmannosamine (ManNAc) via a Schiff base intermediate.
  Evidence for the pathway: by sequence model
Step 3 of 5: N-acetylmannosamine-6-phosphate 2-epimerase, gene nanE (SAHV_0315), UniProt A7WXZ6, EC 5.1.3.9
  an N-acyl-D-mannosamine 6-phosphate => an N-acyl-D-glucosamine 6-phosphate [RHEA:23932]
  aldehydo-N-acetyl-D-mannosamine 6-phosphate => N-acetyl-D-glucosamine 6-phosphate [RHEA:25257]
  Function: Epimerase involved in the degradation of sialic acid. Converts N-acetylmannosamine-6-phosphate (ManNAc-6-P) to N-acetylglucosamine-6-phosphate (GlcNAc-6-P).
  Evidence for the pathway: by sequence model
Step 5 of 5: Glucosamine-6-phosphate deaminase, gene nagB (SAHV_0567), UniProt A7WZ06, EC 3.5.99.6
  alpha-D-glucosamine 6-phosphate + H2O = beta-D-fructose 6-phosphate + NH4(+) [RHEA:12172]
  Function: Catalyzes the reversible isomerization-deamination of glucosamine 6-phosphate (GlcN6P) to form fructose 6-phosphate (Fru6P) and ammonium ion.
  Evidence for the pathway: by sequence model
